# Urothelial cells
Organism: Homo sapiens
Source: PanglaoDB, cell type

Members (11):
IVL, NAT1, PIEZO1, SLC14A1, TRPV1, UMODL1, UPK1A, UPK1B, UPK2, UPK3A, UPK3B